polA
Escherichia coli K-12 MG1655, RegulonDB 14.5

Location: 4046966-4049752, forward strand
Promoter sequences: the transcription start is the capital letter

Genes in order:
1. polA (b3863): DNA polymerase I

Transcription units:
- polA, from promoter polAp, start -26 from polA, sequence ttttcacgaaaagcggtgaaaaactcatgttttcatcctgtctgtggcatcctttacccaTaatctgataaacaggcacgg; activated by DnaA-ATP. Weak evidence.
